Organism: Pseudomonas aeruginosa PAO1
Location: Cytoplasmic Membrane
General function: transmembrane transport, response to antibiotic, regulation of beta-lactamase activity
Specific function: transmembrane transporter activity

Protein: AmpP (ampP, PA4218)